Relations of Homo sapiens LRIT2 in Comparative Toxicogenomics Database, through Pathway Commons
Pathway Commons computed the links between genes from records about chemicals. Many just mean that two genes share a chemical or a treatment in the cited papers.

LRIT2 is affected by CGP 52608 [PMID 28238834]; aflatoxin B1 [PMID 27153756]; benzo[a]pyrene [PMID 27901495].
LRIT2 is in a complex with RORA.